Thiamphenicol
Homo sapiens, Comparative Toxicogenomics Database, MeSH D013839

Thiamphenicol results in increased expression of mRNA:
- SLC1A2 (PMID 21945230)

Effects on cell and tissue processes:
- Thiamphenicol results in decreased mitochondrial gene expression, in HeLa Cells (PMID 16951738)
